# HSD3B1
Organism: Homo sapiens
Identifier: P14060
Protein name: 3 beta-hydroxysteroid dehydrogenase/Delta 5-->4-isomerase type 1

Regulation collected from pathway and interaction resources:
- CREB1 (Cyclic AMP-responsive element-binding protein 1) activates HSD3B1 [SPIKE; PMID 21826657]
- CREB1+CREBBP complex activates HSD3B1 [SPIKE; PMID 21826657]
- CRTC2 (CREB-regulated transcription coactivator 2) activates HSD3B1 [SPIKE; PMID 21826657]
- NR5A1 (Steroidogenic factor 1) induces transcription of HSD3B1 [TRRUST, DoRothEA confidence D; PMID 23530236]
- SP1 (Transcription factor Sp1) induces transcription of HSD3B1 [DoRothEA-A, HTRI, HTRIdb, TRRUST, DoRothEA confidence A; PMID 8584035]
- YY1 (Transcriptional repressor protein YY1) induces transcription of HSD3B1 [HTRI, HTRIdb, DoRothEA confidence D; PMID 15291746]

Intercellular roles and location: intracellular, transmembrane